Reaction: 1-octadecanoyl-2-9-hexadecenoyl-sn-glycerol-3-phosphate + choline = Phosphatidylcholine(18:0/16:1(9Z)) + H2O
Not balanced or not checked.
Compounds:
- 1-octadecanoyl-2-9-hexadecenoyl-sn-glycerol-3-phosphate (MNXM1093546; biggM:pa1801619Z)
- choline (MNXM90; chebi:15354), C5H14NO, charge 1, SMILES C[N+](C)(C)CCO
- Phosphatidylcholine(18:0/16:1(9Z)) (MNXM1093750; biggM:pc1801619Z)
- H2O (WATER; mnx:WATER), H2O, charge 0, SMILES [H]O[H]

The same reaction in each source database:
- BiGG: Choline C5H14NO + H+ + 1-octadecanoyl-2-9-hexadecenoyl-sn-glycerol-3-phosphate = H2O H2O + Phosphatidylcholine(18:0/16:1(9Z))

Names: Phospholipase D (18:0/16:1(9Z)) (phosphatidylcholine)

Source identifiers: BiGG PLDPC_STC_HDE_c
MetaNetX MNXR162174
